Curated chemical-gene interactions, Comparative Toxicogenomics Database
Organism: Aedes aegypti

Effects on cell and tissue processes:
- [Piperonyl Butoxide results in increased susceptibility to the compound] which results in decreased glutathione derivative biosynthetic process, in Tissues (PMID 22679869)

Compound: Thymol (MeSH D013943)
